Curated chemical-gene interactions, Comparative Toxicogenomics Database
Organism: Chlorocebus aethiops

Interactions in context:
- the compound binds to and results in increased activity of PPARD protein (PMID 16239165)

Compound: GW 501516 (MeSH C425931)
